IL17A: innate immunity interactions
Curated in InnateDB. Organism: Homo sapiens.

- BCL3 physically associates with IL17A promoter (physical association; IL17A DNA). chromatin immunoprecipitation assay, lymphocyte, T-lymphocyte cell line, PMID 25089799